Mrap
Organism: Mus musculus
Protein name: Melanocortin-2 receptor accessory protein

Ligands in cell-cell communication lists:
- Pomc (Pro-opiomelanocortin): listed by LIANA mouse consensus